Automatic matches of the figure's words to Homo sapiens gene names (unchecked): PTEN, TSC2, TSC1

Caption: Graphical representation of the PI3K-Akt-mTORC1 signaling pathway. TGF, transforming growth factor; PTEN, chromosome 10 neutropenic protein phosphatase; PI3K, phosphatidylinositol 3-kinase; Akt, protein kinase B; mTOR, mammalian target of rapamycin.
Paper: MicroRNA-21 may be involved in the therapeutic effects of Galla chinensis ointment on keloid. Zhiming Tang, et al. J Int Med Res. 2020 Mar;48(3):0300060520909602. PMC7133421, F5
Pathway figure: Graphical representation of the PI3K-Akt-mTORC1 signaling pathway
